Relb: innate immunity interactions
Curated in InnateDB. Organism: Mus musculus.

- Complex of 3 interactors (physical association). coimmunoprecipitation, fibroblast, embryonic fibroblast cell line, PMID 12709443
- Complex of 3 interactors (physical association). electrophoretic mobility supershift assay, PMID 14507914
- Complex of 3 interactors (physical association). pull down, PMID 18321863
- Complex of 3 interactors (physical association; Cxcl13 dna). electrophoretic mobility supershift assay, PMID 15470505
- Complex of 3 interactors (physical association; Myc dna). electrophoretic mobility supershift assay, mammary gland, PMID 16260626
- Hdac3 physically interacts with Relb (physical interaction). chromatin immunoprecipitation assays, dendritic cell, bone marrow, PMID 16239345
- NFKB2 interacts with Relb (physical association). pull down, PMID 18321863; anti tag coimmunoprecipitation, embryonic fibroblast cell line, PMID 18321863
- Nfkbia physically interacts with Relb (physical interaction). chromatin immunoprecipitation assays, dendritic cell, bone marrow, PMID 15470505
- Rela physically interacts with Relb (physical interaction). coimmunoprecipitation, T cell, T-cell lymphoma cell, PMID 12657634
- Relb interacts with Bcl2 (physical association; Bcl2 dna). chromatin immunoprecipitation assays, B cell, spleen, PMID 16982684
- Relb interacts with Birc3 (physical association). chromatin immunoprecipitation assay, B cell, bone marrow, PMID 25362179
- Relb interacts with Birc5 (physical association). chromatin immunoprecipitation assay, B cell, bone marrow, PMID 25362179
- Relb interacts with Ccnb1 (physical association). chromatin immunoprecipitation assay, B cell, bone marrow, PMID 25362179
- Relb interacts with Cdc20 (physical association). chromatin immunoprecipitation assay, B cell, bone marrow, PMID 25362179
- Relb interacts with Csnk1g1 (physical association; Csnk1g1 dna). electrophoretic mobility supershift assay, naive B cell, spleen, PMID 20676093
- Relb interacts with Ifnb1 (transcriptional regulation; Ifnb1 dna). chromatin immunoprecipitation assay, macrophage, bone marrow-derived macrophage, PMID 24656046
- Relb interacts with Itch (physical association; Itch dna). chromatin immunoprecipitation assay, skeletal muscle myoblast, myoblast cell line, PMID 28298321
- Relb interacts with Mir146 (transcriptional regulation; Mir146 rna, Relb rna). enzymatic study, fibroblast, embryonic fibroblast cell line, PMID 22545247
- Relb physically interacts with Ccl21c (physical interaction; Ccl21c dna). chromatin immunoprecipitation assays, dendritic cell, bone marrow, PMID 15470505
- Relb physically interacts with Cxcl12 (physical interaction; Cxcl12 dna). chromatin immunoprecipitation assays, stromal cell, spleen, PMID 15470505
- Relb physically interacts with Cxcl13 (physical interaction; Cxcl13 dna). chromatin immunoprecipitation assays, stromal cell, spleen, PMID 15470505
- Relb physically interacts with Hdac1 (physical interaction). chromatin immunoprecipitation assays, dendritic cell, bone marrow, PMID 16239345
- Relb physically interacts with Il17ra (physical interaction; Il17ra dna). chromatin immunoprecipitation assays, T cell, thymocyte, PMID 16498412
- Relb physically interacts with Ncor2 (physical interaction). chromatin immunoprecipitation assays, dendritic cell, bone marrow, PMID 16239345
- Relb physically interacts with Nfkb2 (physical interaction). coimmunoprecipitation, fibroblast, embryonic fibroblast cell line, PMID 12657634; coimmunoprecipitation, fibroblast, embryonic fibroblast cell line, PMID 12709443; coimmunoprecipitation, embryonic fibroblast cell line, PMID 18321863; two hybrid, PMID 20211142
- Relb physically interacts with Psme2 (physical interaction; Psme2 dna). electrophoretic mobility supershift assay, dendritic cell, spleen, PMID 15944286
- Relb physically interacts with Rel (physical interaction). coimmunoprecipitation, T cell, T-cell lymphoma cell, PMID 12657634
- Relb physically interacts with Relb (physical interaction). x-ray crystallography, PMID 16154093
- Relb physically interacts with Tnf (physical interaction; Tnf dna). chromatin immunoprecipitation assays, stromal cell, spleen, PMID 15470505
- Relb physically interacts with Vcam1 (physical interaction; Vcam1 dna). chromatin immunoprecipitation assays, stromal cell, spleen, PMID 15470505
- Relb physically interacts with Vdr (physical interaction). chromatin immunoprecipitation assays, dendritic cell, bone marrow, PMID 16239345
- Rxra physically interacts with Relb (physical interaction). chromatin immunoprecipitation assays, dendritic cell, spleen, PMID 16239345